Iminoaspartate (cpd03470) in ModelSEED biochemistry

formula C4H4NO4, charge -1, mass 129.0; SMILES [NH2+]=C(CC(=O)[O-])C(=O)[O-]; InChIKey NMUOATVLLQEYHI-UHFFFAOYSA-M

Synonyms: 2-iminobutanedioate; 2-iminosuccinate; Iminoaspartic acid; Iminosuccinate; alpha-iminosuccinate; iminosuccinate

KEGG C05840; MetaCyc IMINOASPARTATE; ChEBI 77875; BiGG iasp

Formed in:
- O2 + L-Aspartate => H2O2 + Iminoaspartate (rxn00338, EC 1.4.3.16)
- L-Aspartate + Ubiquinone-8 => Iminoaspartate + Ubiquinol-8 (rxn08166)
- L-Aspartate + Fumarate <=> Succinate + Iminoaspartate (rxn08168, EC 1.4.3.16)
- L-Aspartate + Menaquinone 7 <=> Iminoaspartate + mql7 (rxn13760)
- L-Aspartate + methylmenaquinone 7 <=> Iminoaspartate + methymenaquinol 7 (rxn13761)
- Phosphate + Quinolinate => Glycerone-phosphate + Iminoaspartate (rxn30754)
- D-erythro-3-Hydroxyaspartate <=> H2O + Iminoaspartate (rxn55198)
- L-Aspartate + NAD-P-OR-NOP <=> H+ + Iminoaspartate + NADH-P-OR-NOP (rxn57108)
Consumed in:
- Glycerone-phosphate + Iminoaspartate => 2 H2O + Phosphate + H+ + Quinolinate (rxn02988, EC 2.5.1.72)
- NADPH + H+ + Iminoaspartate => NADP + L-Aspartate (rxn05117, EC 1.4.1.21)
- NADH + H+ + Iminoaspartate => NAD + L-Aspartate (rxn05119, EC 1.4.1.21)
- FADH2 + Iminoaspartate => FAD + L-Aspartate (rxn05227)
- Iminoaspartate + Menaquinol 8 => L-Aspartate + Menaquinone 8 (rxn08167)
- FADH2 [inside] + Iminoaspartate [outside] => FAD [inside] + L-Aspartate [outside] (rxn09483)
- H2O + Iminoaspartate => NH3 + Oxaloacetate (rxn25829)